Target: PLAAT3
Organism: Homo sapiens
Identifier: P53816
Protein name: Phospholipase A and acyltransferase 3

Regulation collected from pathway and interaction resources:
- ETS2 (Protein C-ets-2) induces transcription of PLAAT3 [ExTRI, NTNU.Curated; PMID 25024203]
- Binding partners, no direction known: PPP2R1A [HPRD, IntAct, Lit-BM-17; PMID 17374643]; UBQLN1 [HPRD, HuRI, IntAct, SPIKE; PMID 16189514, 25416956, 32296183, 16713569]; UBQLN4 [HPRD, SPIKE; PMID 16713569]

Intercellular roles and location: intracellular, plasma membrane, transmembrane